# uncharacterized protein
KEGG ortholog K06978

Genes in model organisms:
* Mycobacterium tuberculosis H37Rv: Rv1215c, Rv1835c, Rv2800
* Synechocystis sp. PCC 6803: slr1771
